Pathway figure: The core portion of the cell-free E. coli metabolic network
Paper: Toward a genome scale sequence specific dynamic model of cell-free protein synthesis in Escherichia coli. Nicholas Horvath, et al. Metab Eng Commun. 2020 Jun;10:e00113. PMC7136494, Fig. 1

Caption: Schematic of the core portion of the cell-free E. coli metabolic network. Metabolites of glycolysis, pentose phosphate pathway, Entner-Doudoroff pathway, and TCA cycle are shown. Metabolites of oxidative phosphorylation, amino acid biosynthesis and degradation, transcription/translation, chorismate metabolism, and energy metabolism are not shown.
